UMP biosynthesis via de novo pathway in Synechococcus sp. (strain WH7803)

Class: Pyrimidine metabolism

Sub-pathway: (S)-dihydroorotate from bicarbonate
Step 2 of 3: Aspartate carbamoyltransferase catalytic subunit, gene pyrB (SynWH7803_0344), UniProt A5GIK5, EC 2.1.3.2
  carbamoyl phosphate + L-aspartate = N-carbamoyl-L-aspartate + phosphate + H(+) [RHEA:20013]
  Function: Catalyzes the condensation of carbamoyl phosphate and aspartate to form carbamoyl aspartate and inorganic phosphate, the committed step in the de novo pyrimidine nucleotide biosynthesis pathway.
  Evidence for the pathway: by sequence model

Sub-pathway: UMP from orotate
Step 2 of 2: Orotidine 5'-phosphate decarboxylase, gene pyrF (SynWH7803_1942), UniProt A5GN53, EC 4.1.1.23
  orotidine 5'-phosphate + H(+) = UMP + CO2 [RHEA:11596]
  Function: Catalyzes the decarboxylation of orotidine 5'-monophosphate (OMP) to uridine 5'-monophosphate (UMP).
  Evidence for the pathway: by sequence model
